Pathway figure: V1a receptor–mediated actions on cardiac fibroblasts
Paper: Effects of arginine vasopressin deficiency on cardiac fibrosis in male Wistar rats. A. Limón‐Mendoza, et al. Physiol Rep. 2026 Jan;14(2). PMC12848593, F1
Candidate Homo sapiens genes, from OCR of the figure and alias matching: AVP, IFNAR1, NLRP3, NFKB1, PRKCB, PRRT2, PRKCA, PRKCD, PRKCE, PRKCG, PRKCH, PRKCI, PRKCQ, PRKCZ, PRKD3, TGFB1, TGFB2, TGFB3, COL6A1, COL6A2, COL6A3, COL6A5, COL6A6, COL7A1, COL8A1, COL8A2, COL9A1, COL9A2, COL9A3, COL10A1, COL11A1, COL11A2, COL12A1, COL13A1, COL14A1, COL15A1, COL16A1, COL17A1, COL18A1, COL19A1, COL20A1, COL21A1, COL22A1, COL23A1, COL24A1, COL25A1, COL26A1, COL27A1, COL28A1, COL1A1, COL1A2, COL4A1, COL4A2, COL4A3, COL4A4, COL4A5, COL4A6, COL5A1, COL5A2, COL5A3

Caption: Schematic illustration of V1a receptor–mediated actions on cardiac fibroblasts. This schematic illustrates the proposed actions of the V1a receptor on cardiac fibroblasts based on previously reported mechanisms. AVP binds to the V1a receptor, a Gq‐coupled G protein receptor, whose α‐subunit activates protein kinase C (PKC). PKC stimulates the nuclear factor kappa B (NF‐κB) signaling pathway, promoting the transcription and release of transforming growth factor beta (TGF‐β). This factor acts as an activation signal, inducing the proliferation and differentiation of quiescent fibroblasts into active myofibroblasts, which synthesize type I and III collagen and other extracellular matrix (ECM) proteins. The progressive accumulation of these components leads to the development of cardiac fibrosis
